Lama2
Organism: Mus musculus
Protein name: Laminin subunit alpha-2

Ligands in cell-cell communication lists:
1. Dag1 (Dystroglycan 1): listed by Baccin 2020; most lists have ligand and receptor the other way round; ecm ligand; curators' verdict: correct; PMID 7925941